PD-1 and BTLA regulate T cell signaling differentially and only partially through SHP1 and SHP2.
Source: Biofactoid, through Pathway Commons. Organism: Homo sapiens.
Genes (5): BTLA, CD247, CD28, PTPN11, PTPN6
Small molecules (1): protectin D1
The pairs below are inferred automatically from reactions and complexes. Any citations are for those, not for the pair itself.

Network:
protectin D1 affects CD28, PTPN11.
PTPN11 changes the state of CD28 [PMID 1374684, 1381348, 2466336, 2833705, 7543144, 7624799 and 117 more].
PTPN6 changes the state of CD247 [PMID 12947224, 15358536, 16649996, 18173375, 18759926].
BTLA controls phosphorylation of CD247, CD28.
PTPN11 controls phosphorylation of CD28.
PTPN6 controls phosphorylation of CD247 [PMID 12947224, 15358536, 18173375, 18759926]; CD28.
Found in complexes with one another: BTLA, PTPN11.
Found in complexes with one another: BTLA, PTPN6.